Organism: Escherichia coli K-12
EC: 1.1.1.42
Copies in the complex: 2

Reactions catalysed:
D-threo-Isocitric acid + NADP => Carbon dioxide + NADPH + Oxoglutaric acid

Function:
Involved in magnesium ion binding. Isocitrate + NADP(+) = 2-oxoglutarate + CO(2) + NADPH.

Enzyme or complex: citrate dehydrogenase (Isocitrate dehydrogenase [NADP], icd, UniProt P08200)